MNXR163267: Teichoic acid glycerol-phosphate transferase

Reaction: N-Acetyl-beta-D-mannosaminyl-1 4-N-acetyl-D- glucosaminyldiphosphoundecaprenol (MNXM1093412) + CDP-glycerol (MNXM740148) = Gro-P-ManNAc-GlcNAc-PP-undecaprenol (MNXM1093413) + CMP (MNXM1103302)
Not balanced or not checked.
Compounds:
- N-Acetyl-beta-D-mannosaminyl-1 4-N-acetyl-D- glucosaminyldiphosphoundecaprenol (MNXM1093412; biggM:nacetlbdgl)
- CDP-glycerol (MNXM740148; chebi:58311), C12H19N3O13P2, charge -2, SMILES NC1=NC(=O)N([C@@H]2O[C@H](COP(=O)([O-])OP(=O)([O-])OC[C@H](O)CO)[C@@H](O)[C@H]2O)C=C1
- Gro-P-ManNAc-GlcNAc-PP-undecaprenol (MNXM1093413; biggM:nacetlbdglg)
- CMP (MNXM1103302; chebi:60377), C9H12N3O8P, charge -2, SMILES NC1=NC(=O)N([C@@H]2O[C@H](COP(=O)([O-])[O-])[C@@H](O)[C@H]2O)C=C1

The same reaction in each source database:
- BiGG WTAGPT (Teichoic acid glycerol-phosphate transferase): CMP C9H12N3O8P + H+ + Gro-P-ManNAc-GlcNAc-PP-undecaprenol = CDPglycerol C12H19N3O13P2 + N-Acetyl-beta-D-mannosaminyl-1 4-N-acetyl-D- glucosaminyldiphosphoundecaprenol
